L-xylo-Hexulonolactone (cpd02098) in ModelSEED biochemistry

formula C6H8O6, charge 0, mass 176.0; SMILES O=C1O[C@H]([C@@H](O)CO)[C@H](O)C1=O; InChIKey KRGQEOSDQHTZMX-GDGKWOGESA-N

Synonyms: 2-keto-L-Gulonolactone; 2-keto-L-gulonolactone; 5-(1,2-dihydroxyethyl)-4-hydroxyoxolane-2,3-dione; L-xylo-Hex-2-ulono-1,4-lactone; L-xylo-Hex-3-ulono-1,4-lactone

KEGG C03289; MetaCyc 2-KETO-L-GULONOLACTONE

Formed in:
- L-Ascorbate + H+ <=> L-xylo-Hexulonolactone (rxn00449, EC 1.1.3.8)
- O2 + L-Gulonolactone => H2O2 + L-xylo-Hexulonolactone (rxn02279, EC 1.1.3.8)